Relations of Homo sapiens D-ribose in Recon X, through Pathway Commons
The pairs below are inferred automatically from reactions and complexes. Any citations are for those, not for the pair itself.

D-ribose is produced from ribitol [PMID 15234337].
D-ribose is used to produce alpha-D-ribofuranose 5-phosphate; ribitol [PMID 15234337].